Curated chemical-gene interactions, Comparative Toxicogenomics Database
Organism: Homo sapiens

The compound results in decreased expression of protein:
- BCL2, CASP9, IL1B, IL6, TNF (PMID 37358659)

The compound results in increased expression of protein:
- CYCS, IL10, PPARG (PMID 37358659)

The compound results in decreased expression of mRNA:
- IL1B, IL6, TNF (PMID 37358659)

The compound results in increased expression of mRNA:
- IL10, PPARG (PMID 37358659)

The compound results in decreased phosphorylation of protein:
- AKT1 (PMID 37358659)

The compound results in decreased activity of protein:
- CES1 (PMID 26560012)

Effects on cell and tissue processes:
- the compound results in increased apoptotic process, in Lung, Cell Line, Tumor (PMID 36719094)
- the compound results in decreased cellular metabolic process, in Hep G2 Cells (PMID 37934567)
- the compound results in decreased cellular metabolic process, in Colon, Cell Line, Tumor (PMID 37934567)
- the compound results in decreased cellular metabolic process, in Synovial Membrane, Fibroblasts, Cell Line, Transformed (PMID 37358659)
- the compound results in decreased cellular metabolic process, in Lung, Cell Line, Tumor (PMID 36719094)
- [the compound affects mitotic cell cycle process] which results in increased G2/M transition of mitotic cell cycle, in Lung, Cell Line, Tumor (PMID 36719094)
- the compound affects mitotic cell cycle process, in Lung, Cell Line, Tumor (PMID 36719094)
- the compound results in decreased wound healing, spreading of cells, in Synovial Membrane, Fibroblasts, Cell Line, Transformed (PMID 37358659)

Compound: bavachinin (MeSH C468752)
